Candidate Homo sapiens genes, from OCR of the figure and alias matching: ATM, IGFBP3, IGF1, CD28, XPC, MTOR, BAX

Caption: Reactive oxygen species, UV light or other genotoxic stresses, that induce DNA damage, principally, double-stranded breaks, is detected by the MRE11-RAD50-NBS1 complex, which in turn activates ATM. A key substrate of ATM is p53. ATM phosphorylates p53 leading to its stabilization and activation. ATM also phosphorylates the E3 ubiquitin ligase MDM2 at the Ser395 residue, which inhibits ubiquitinization and degradation of p53. One key function of p53 is to inhibit cell cycle and promote apoptosis. A second key function is p53 can inhibit expression of an IGF-1 receptor (IGF-1R), while at the same time increasing expression of IGFBP-3, which decreases IGF-1 signaling. A third key function is to induce cell cycle arrest to enable DNA repair. AKT can also phosphorylate MDM2 at the Ser166 and Ser186 residue which blocks the effect of ATM phosphorylation of p53, resulting in inhibition of apoptosis. Thus, appropriate regulation of DNA damage can lead to inhibition of the growth hormone signaling pathway and this leads to lower oxidative stress. Thus, limitation of DNA damage by low ROS and control of DNA repair by several mechanisms can promote healthy immune aging.
Paper: Metabolic Syndrome, Hormones, and Maintenance of T Cells during Aging. Hui-Chen Hsu, et al. Curr Opin Immunol. ;22(4):541-548. PMC2937064, F4
Pathway figure: Reactive oxygen species, UV light or other genotoxic stresses, that induce DNA damage, principally, double-stranded breaks, is detected by the MRE11-RAD50-NBS1 complex, which in turn activates ATM
